Recql5 (MGI:MGI:2156841)
Organism: Mus musculus
Type: Gene Ontology causal activity model

Annotated activities:
- Recql5 acts causally upstream of or within cellular response to camptothecin [mutant phenotype: PMID 25520194]
- Recql5 acts causally upstream of or within replication-born double-strand break repair via sister chromatid exchange [mutant phenotype: PMID 25520194]
- Recql5 acts causally upstream of or within cellular response to xenobiotic stimulus (input mitomycin C) [mutant phenotype: PMID 25520194]
- Recql5 acts causally upstream of or within negative regulation of double-strand break repair via homologous recombination [genetic interaction: PMID 25520194]